MNXR129598: aryl-alcohol oxidase

Reaction: Isovanillyl alcohol (MNXM168037) + O2 (MNXM735438) = isovanillin (MNXM58400) + H2O2 (MNXM732620)
Mass and charge balanced.
EC numbers: 1.1.3.7 (aryl-alcohol oxidase)

The same reaction in each source database:
- SABIO-RK 10303: O2 + Isovanillyl alcohol = H2O2 + Isovanillaldehyde
